Effectors of RNA degradation

Organism: Bacillus subtilis 168
Source: SubtiWiki functional category

Parent categories: Information processing > RNA synthesis and degradation > RNases

Genes and their functions:
- SR7P (new_3036310_3036529_c): control of rpsD expression, control of RNase Y activity
   product: antisense RNA to rpsD, regulatory protein
   reaction: control of rpsD expression, acts as antisense RNA [PMID 26115952]
- eno (BSU_33900): enzyme in glycolysis/ gluconeogenesis
   product: enolase
   EC: 4.2.1.11
   reaction: (2R)-2-phosphoglycerate => H2O + PEP (according to UniProt)
   cofactors: Mg2+
   effectors: Inhibited by EDTA [PMID 25885]
   kinetics: reversible Michaelis-Menten [PMID 25885]
   modification: phosphorylation on Thr-141 AND Ser-259 AND Tyr-281 AND Ser-325 [PMID 17218307, 16493705, 17726680]
   localization: cytoplasm [PMID 16479537, 27708634]; membrane associated [PMID 18763711]; aggregates at the cel poles of some cells [PMID 29439991]; exported, this requires a long, unbent helix (from A108 to L126) [PMID 15003462, 21856851]
- ricA (BSU_17020): control of RNase Y activity, see Targets of the Y complex
   product: subunit of the regulatory iron-sulfur containing ricA-ricF-ricT complex
   reaction: the ricA-ricF-ricT complex acts as specificity factor for RNase Y-dependent processing of polycistronic mRNAs, see Targets of the Y complex [PMID 29794222]; the ricA-ricF-ricT complex stimulates spo0A phosphorylation in the phosphorelay [PMID 27501195]
   cofactors: one 4Fe-4S cluster (contributes to the co-ordination of the cluster (with ricF and ricT)) [PMID 31530674]
   localization: cytoplasm [PMID 35326384, 27501195]
- ricF (BSU_14990): control of RNase Y activity, see Targets of the Y complex
   product: subunit of the regulatory iron-sulfur containing ricA-ricF-ricT complex
   reaction: the ricA-ricF-ricT complex acts as specificity factor for RNase Y-dependent processing of polycistronic mRNAs, see Targets of the Y complex [PMID 29794222]; the ricA-ricF-ricT complex stimulates spo0A phosphorylation in the phosphorelay [PMID 27501195]
   cofactors: one 4Fe-4S cluster (contributes to the co-ordination of the cluster (with ricA and ricT)) [PMID 31530674]
   localization: cytoplasm [PMID 35326384, 27501195]
- ricT (BSU_00320): control of RNase Y activity, see Targets of the Y complex
   product: subunit of the regulatory iron-sulfur containing ricA-ricF-ricT complex
   reaction: the ricA-ricF-ricT complex acts as specificity factor for RNase Y-dependent processing of polycistronic mRNAs, see Targets of the Y complex [PMID 29794222]; the ricA-ricF-ricT complex stimulates spo0A phosphorylation in the phosphorelay [PMID 27501195]
   cofactors: two 4Fe-4S clusters (fully co-ordinates one cluster and contributes to the co-ordination of the second (with ricA and ricF)) [PMID 31530674, 28295778]
   localization: cytoplasm [PMID 35326384, 27501195]; cell membrane [PMID 35326384]; cell periphery, depending on RNase Y [PMID 29794222]
- rnpM (BSU_16610): control of tRNA maturation
   product: modulator of RNase P
   reaction: binds to the RNA component (rnpB) of RNase P to limit its activity [PMID 38050972]
   kinetics: KD (rnpM-rnpB interaction): 460 pM [PMID 38050972]
